condensin complex subunit 2
KEGG ortholog K06676
Symbol: BRRN1, BRN1, CAPH

Pathways
- Cell cycle - yeast (map04111)

Diseases
- Primary microcephaly (H00269)

Functional classification
- KEGG Orthology (KO) > Brite Hierarchies > Protein families: genetic information processing > Chromosome and associated proteins
- Chromosome and associated proteins > Eukaryotic type > Chromosome condensation proteins > Condensin I

Genes in model organisms
- Homo sapiens (human): NCAPH
- Mus musculus (house mouse): Ncaph
- Drosophila melanogaster (fruit fly): barr
- Saccharomyces cerevisiae (budding yeast): BRN1
- Arabidopsis thaliana (thale cress): EMB2795
- Rattus norvegicus (rat): Ncaph
- Danio rerio (zebrafish): ncaph
- Schizosaccharomyces pombe (fission yeast): cnd2
- Oryza sativa japonica (Japanese rice): 4327806

References
- Kimura K et al. Chromosome condensation by a human condensin complex in Xenopus egg extracts. J Biol Chem 276:5417-20 (2001) doi:10.1074/jbc.C000873200
- Ouspenski II et al. Chromosome condensation factor Brn1p is required for chromatid separation in mitosis. Mol Biol Cell 11:1305-13 (2000) doi:10.1091/mbc.11.4.1305
